Cd28: innate immunity interactions
Curated in InnateDB. Organism: Mus musculus.

- Phosphorylated Cd28 physically associates with GRB2 (physical association). pull down, T cell, T-lymphocyte cell line, PMID 9256472
- Phosphorylated Cd28 physically associates with PIK3R1 (physical association). pull down, T cell, T-lymphocyte cell line, PMID 9256472
- Phosphorylated Cd28 physically associates with PTPN11 (physical association). pull down, T cell, T-lymphocyte cell line, PMID 9256472
- Phosphorylated Cd28 physically associates with PTPN6 (physical association). pull down, T cell, T-lymphocyte cell line, PMID 9256472